MNXR146853: NADH:ferrileghemoglobin oxidoreductase

Reaction: NADH (MNXM10) + 2 Ferrileghemoglobin (MNXM741372) = H(+) (MNXM1) + 2 Ferroleghemoglobin (MNXM741377) + NAD(+) (MNXM8)
Mass and charge balanced.
Compounds:
- NADH (MNXM10; chebi:57945), C21H27N7O14P2, charge -2, SMILES NC(=O)C1=CN([C@@H]2O[C@H](COP(=O)([O-])OP(=O)([O-])OC[C@H]3O[C@@H](N4C=NC5=C4N=CN=C5N)[C@H](O)[C@@H]3O)[C@@H](O)[C@H]2O)C=CC1
- Ferrileghemoglobin (MNXM741372; seedM:cpd12158), C36H36FeN4O2, charge 5, SMILES C=CC1=C(C)C2=CC3=C(C=C)C(C)=C4C=C5C(C)=C(CCC(C)=O)C6=[N+]5[Fe+3]5(N7C(=CC1=[N+]25)C(C)=C(CCC(C)=O)C7=C6)N43
- H(+) (MNXM1; mnx:PROTON), H, charge 1, SMILES [H+]
- Ferroleghemoglobin (MNXM741377; seedM:cpd12160), C36H36FeN4O2, charge 4, SMILES C=CC1=C(C)C2=CC3=C(C=C)C(C)=C4C=C5C(C)=C(CCC(C)=O)C6=[N+]5[Fe+2]5(N7C(=CC1=[N+]25)C(C)=C(CCC(C)=O)C7=C6)N43
- NAD(+) (MNXM8; chebi:57540), C21H26N7O14P2, charge -1, SMILES NC(=O)C1=CC=C[N+]([C@@H]2O[C@H](COP(=O)([O-])OP(=O)([O-])OC[C@H]3O[C@@H](N4C=NC5=C4N=CN=C5N)[C@H](O)[C@@H]3O)[C@@H](O)[C@H]2O)=C1
EC numbers: 1.6.2.6 (leghemoglobin reductase)

The same reaction in each source database:
- ModelSEED rxn05773 (NADH:ferrileghemoglobin oxidoreductase; NAD(P)H:ferrileghemoglobin oxidoreductase; R00101; ferric leghemoglobin reductase; leghemoglobin reductase): NADH + 2 Ferrileghemoglobin = NAD + H+ + 2 Ferroleghemoglobin
